60S cytosolic large ribosomal subunit
Organism: Mus musculus
Complex Portal accession: CPX-5262
Also called: Ribosome-ST; LSU
Assembly: Hetero 50-mer

Component of the ribosome, the site of protein biosynthesis resulting from translation of messenger RNA (mRNA). Responsible for the catalytic activity of the ribosome, the peptidyltransferase activity required to catalyze peptide bond formation. The nascent polypeptides leave the ribosome through a tunnel in the large subunit and interact with protein factors that function in enzymatic processing, targeting, and the membrane insertion of nascent chains at the exit of the ribosomal tunnel.

Properties: The ribosome (80S) has a molecular weight of 4.3 MDa: the large subunit (60S) consists of 28S, 5S and 5.8S rRNAs and 47 ribonucleproteins (RPs), while the small subunit (40S) (CPX-5261) possesses a single 18S rRNA chain and 33 RPs. A distinct lateral protuberance called the stalk is located on the large ribosomal subunit and plays a central role in the ribosome-mediated stimulation of translation factor-dependent GTP hydrolysis. The 5 acidic ribosomal P-proteins form the pentameric stalk. Unlike yeast, in which the majority of RPs have paralogs due to genome duplications, only a few of RPs have paralogs in mouse. Ribosome heterogeneity is not unique to the protein components of the ribosome: it can also occur at the level of rRNA. The rRNAs are encoded by multiple copies of ribosomal DNA (rDNA) on different chromosomes. Distinct rRNA usage has been suggested to correlate with different developmental stages.

Gene Ontology: cytosolic large ribosomal subunit (GO:0022625); cytoplasmic translation (GO:0002181); cytoplasm (GO:0005737); translation regulator activity (GO:0045182); peptidyltransferase activity (GO:0000048)

Components:
- Rpl21 (Large ribosomal subunit protein eL21, UniProt O09167), 1 copy
- Rpl35a (Large ribosomal subunit protein eL33, UniProt O55142), 1 copy
- Rpl7a (Large ribosomal subunit protein eL8, UniProt P12970), 1 copy
- Rpl27a (Large ribosomal subunit protein uL15, UniProt P14115), 1 copy
- Rpl7 (Large ribosomal subunit protein uL30, UniProt P14148), 1 copy
- Rplp0 (Large ribosomal subunit protein uL10, UniProt P14869), 1 copy
- Rpl13a (Large ribosomal subunit protein uL13, UniProt P19253), 1 copy
- Rpl3 (Large ribosomal subunit protein uL3, UniProt P27659), 1 copy
- Rpl12 (Large ribosomal subunit protein uL11, UniProt P35979), 1 copy
- Rpl18 (Large ribosomal subunit protein eL18, UniProt P35980), 1 copy
- Rpl28 (Large ribosomal subunit protein eL28, UniProt P41105), 1 copy
- Rpl6 (Large ribosomal subunit protein eL6, UniProt P47911), 1 copy
- Rpl29 (Large ribosomal subunit protein eL29, UniProt P47915), 1 copy
- Rplp1 (Large ribosomal subunit protein P1, UniProt P47955), 1 copy
- Rpl5 (Large ribosomal subunit protein uL18, UniProt P47962), 1 copy
- Rpl13 (Large ribosomal subunit protein eL13, UniProt P47963), 1 copy
- Rpl36 (Large ribosomal subunit protein eL36, UniProt P47964), 1 copy
- Rpl9 (Large ribosomal subunit protein uL6, UniProt P51410), 1 copy
- Rpl10a (Large ribosomal subunit protein uL1, UniProt P53026), 1 copy
- Rpl26 (Large ribosomal subunit protein uL24, UniProt P61255), 1 copy
- Rpl27 (Large ribosomal subunit protein eL27, UniProt P61358), 1 copy
- Rpl37a (Large ribosomal subunit protein eL43, UniProt P61514), 1 copy
- Rpl18a (Large ribosomal subunit protein eL20, UniProt P62717), 1 copy
- Rpl23a (Large ribosomal subunit protein uL23, UniProt P62751), 1 copy
- Rpl23 (Large ribosomal subunit protein uL14, UniProt P62830), 1 copy
- Rpl30 (Large ribosomal subunit protein eL30, UniProt P62889), 1 copy
- Rpl39 (Large ribosomal subunit protein eL39, UniProt P62892), 1 copy
- Rpl31 (Large ribosomal subunit protein eL31, UniProt P62900), 1 copy
- Rpl32 (Large ribosomal subunit protein eL32, UniProt P62911), 1 copy
- Rpl8 (Large ribosomal subunit protein uL2, UniProt P62918), 1 copy
- Rpl41 (Small ribosomal subunit protein eS32, UniProt P62947), 1 copy
- Uba52 (Ubiquitin-ribosomal protein eL40 fusion protein, UniProt P62984), 1 copy
- Rpl36a (Large ribosomal subunit protein eL42, UniProt P83882), 1 copy
- Rpl19 (Large ribosomal subunit protein eL19, UniProt P84099), 1 copy
- Rplp2 (Large ribosomal subunit protein P2, UniProt P99027), 1 copy
- Rpl10 (Large ribosomal subunit protein uL16, UniProt Q6ZWV3), 1 copy
- Rpl35 (Large ribosomal subunit protein uL29, UniProt Q6ZWV7), 1 copy
- Rpl24 (Large ribosomal subunit protein eL24, UniProt Q8BP67), 1 copy
- Rpl17 (Large ribosomal subunit protein uL22, UniProt Q9CPR4), 1 copy
- Rpl14 (Large ribosomal subunit protein eL14, UniProt Q9CR57), 1 copy
- Rpl11 (Large ribosomal subunit protein uL5, UniProt Q9CXW4), 1 copy
- Rpl15 (Large ribosomal subunit protein eL15, UniProt Q9CZM2), 1 copy
- Rpl34 (Large ribosomal subunit protein eL34, UniProt Q9D1R9), 1 copy
- Rpl37 (Large ribosomal subunit protein eL37, UniProt Q9D823), 1 copy
- Rpl4 (Large ribosomal subunit protein uL4, UniProt Q9D8E6), 1 copy
- Rpl38 (Large ribosomal subunit protein eL38, UniProt Q9JJI8), 1 copy
- RNA URS0000005270_10090, 1 copy
- RNA URS000015E0AD_10090, 1 copy
- RNA URS000062DE64_10090, 1 copy
- one of Rpl22l1 (Ribosomal protein eL22-like 1, UniProt Q9D7S7), Rpl22 (Large ribosomal subunit protein eL22, UniProt P67984), 1 copy

Evidence: biological system reconstruction evidence based on inference from background scientific knowledge used in manual assertion (ECO:0005547)
References: PMID 36517592, PMID 30075139, PMID 25901680